Organism: Mus musculus

Ligands in cell-cell communication lists:
1. Cd276 (CD276 antigen): listed by CellChatDB v2; CD276 signalling; cell-cell contact; PMID 31044564
2. Hapln1 (Hyaluronan and proteoglycan link protein 1): listed by LIANA mouse consensus
3. Ltf (Lactotransferrin): listed by LIANA mouse consensus

Receptor: Treml2
Protein name: Trem-like transcript 2 protein